Pathway figure: The mTOR pathway in liver cancer: from molecular genetics to targeted therapies
Paper: Role of the mTOR pathway in liver cancer: from molecular genetics to targeted therapies. Xinjun Lu, et al. Hepatology. ;73(Suppl 1):49-61. PMC7655627, F2
Text mining of the figure suggests these Homo sapiens genes: PTEN, PIK3CA, KRAS, BRAF, TSC1, TSC2, CTNNB1, GLUL, MYC, GLS, SLC1A5, SLC7A6

Caption: The common gene mutations and related rates in liver cancer. *indicates the mutation rate in HCC; **indicates the mutation rate in CCA. Mutation data are extracted from the published TCGA via cBioPortal (https://www.cbioportal.org/) of 372 HCC and 36 CCA samples. GLUL, glutamine synthetase; GLS, glutaminase; Glu, Glutamic acid; Gln, glutamine; SLC1A5, solute carrier family 1 member A5; SLC7A6, solute carrier family 7 member A6.
